GR signal transduction pathway
Tissue-specific glucocorticoid action: a family affair. Katherine L. Gross, et al. Trends Endocrinol Metab. ;19(9):331-339. PMC2720031, F1

The GR signal transduction pathway. (a) Corticosteroid-binding globulin-free cortisol diffuses into the cell, where it is either inactivated by 11β-HSD2 or bound by the cytosolic GR heterocomplex to initiate signal transduction. (b) GR is a modular protein that is composed of an N-terminal transactivation domain (AF-1), a central DNA-binding domain (DBD), a hinge region (H) and a C-terminal ligand-binding domain (LBD). A ligand-dependent transactivation domain (AF-2), nuclear localization signals (NLS) and protein–protein interaction domains are also found within the LBD. The GR heterocomplex contains the chaperone heat-shock protein 90 (hsp90) that is associated with co-chaperones such as p23 and one of several tetratricopeptide repeat (TPR) domain-containing proteins [,]. Ligand binding induces molecular rearrangement of the GR complex and importin-mediated nuclear translocation. (c) Cis regulation of gene expression involves a direct interaction between ligand-activated GR homodimers and DNA. GR induces inhibitory κB (IκB) gene expression by interacting with glucocorticoid response elements (GREs) and represses Fas ligand (FasL) gene transcription by interacting with negative GREs (nGREs) []. (d) Trans regulation of gene expression involves the tethering of GR to other transcription factors. Ligand-activated GR interacts with DNA-bound Stat5 to co-activate insulin-like growth factor-1 (IGF-1) transcription from the Stat5-response element (Stat5-RE) []. However, ligand-activated GR interacts with the p65 subunit of NFκB [] and reduces recruitment of p65 to the κB-response element (κB-RE), thereby inhibiting NFκB-mediated fractalkine (CX3CL1) gene transcription [].

Text mining of the figure suggests these Homo sapiens genes: TPR, IGF1, CX3CL1
